fructose 2,6-bisphosphate biosynthesis
Source: HumanCyc, through Pathway Commons. Organism: Homo sapiens.
Pathway Commons derived these pairs by rule from the database's reactions. Any PMIDs belong to those reactions, and may not test the pair.

Binary relations derived from the pathway's reactions:
- beta-D-fructofuranose 6-phosphate(2-) affects PFKFB1 [PMID 12379646].
- beta-D-fructofuranose 6-phosphate(2-) is consumed under control of PFKFB1 [PMID 2837207, 3052289, 7574501, 9464277, 10095107, 12379646 and 1 more]; PFKFB2 [PMID 2837207, 3052289, 7574501, 9464277, 10095107, 11069105 and 1 more]; PFKFB3 [PMID 2837207, 3052289, 7574501, 9464277, 10095107, 15896703 and 1 more]; PFKFB4 [PMID 2837207, 3052289, 7574501, 8830046, 9464277, 10095107 and 1 more].
- beta-D-fructofuranose 2,6-bisphosphate(4-) is consumed under control of PFKFB1 [PMID 12379646]; PFKFB2 [PMID 11069105]; PFKFB3 [PMID 17499765]; PFKFB4 [PMID 8830046]; TIGAR [PMID 16839880].
- beta-D-fructofuranose 6-phosphate(2-) is used to produce beta-D-fructofuranose 2,6-bisphosphate(4-).
- beta-D-fructofuranose 2,6-bisphosphate(4-) is used to produce beta-D-fructofuranose 6-phosphate(2-).
- PFKFB1 controls production of beta-D-fructofuranose 6-phosphate(2-) [PMID 7574501, 8119488, 10329961, 11029283, 11034341, 11486029 and 4 more]; beta-D-fructofuranose 2,6-bisphosphate(4-) [PMID 12379646].
- PFKFB2 controls production of beta-D-fructofuranose 2,6-bisphosphate(4-), beta-D-fructofuranose 6-phosphate(2-) [PMID 11069105].
- PFKFB3 controls production of beta-D-fructofuranose 2,6-bisphosphate(4-), beta-D-fructofuranose 6-phosphate(2-) [PMID 17499765].
- PFKFB4 controls production of beta-D-fructofuranose 2,6-bisphosphate(4-), beta-D-fructofuranose 6-phosphate(2-) [PMID 8830046].
- TIGAR controls production of beta-D-fructofuranose 6-phosphate(2-) [PMID 7574501, 8119488, 10329961, 11029283, 11034341, 11486029 and 3 more].

Genes (5): PFKFB1, PFKFB2, PFKFB3, PFKFB4, TIGAR
Small molecules (2): beta-D-fructofuranose 2,6-bisphosphate(4-); beta-D-fructofuranose 6-phosphate(2-)